FKBP1A: innate immunity interactions
Curated in InnateDB. Organism: Homo sapiens.

APP interacts with FKBP1A (physical association). protein array, PMID 21832049
Complex of 4 interactors (physical association; ACVR1B rna). anti tag coimmunoprecipitation, kidney cell line, PMID 16720724
FKBP1A interacts with ACVR1B (physical association; ACVR1B rna). anti bait coimmunoprecipitation, kidney cell line, PMID 16720724; affinity chromatography technology, PMID 16720724; two hybrid, PMID 16720724; pull down, PMID 16720724
FKBP1A interacts with ELAVL1 (physical association; FKBP1A rna). anti bait coimmunoprecipitation, epithelial cell, cervical cancer cell line, PMID 19322201
FKBP1A interacts with Ppp3ca (physical association). anti tag coimmunoprecipitation, fibroblast, embryonic fibroblast cell line, PMID 12510191
FKBP1A interacts with SMAD7 (physical association). anti tag coimmunoprecipitation, kidney cell line, PMID 16720724; pull down, kidney cell line, PMID 16720724; affinity chromatography technology, PMID 16720724; two hybrid, PMID 16720724
MTOR interacts with FKBP1A (physical association). pull down, fibroblast, kidney, PMID 9334222; experimental interaction detection, PMID 7539137; affinity chromatography technology, PMID 15467718; affinity chromatography technology, PMID 15268862